Protein: Smpd3 (sphingomyelin phosphodiesterase 3, neutral)
Species: Mus musculus
Database: PhosphoSitePlus regulatory sites
Protein type: EC 3.1.4.12; Lipid Metabolism - sphingolipid; Membrane protein, integral; Phospholipase
UniProt: Q9JJY3

Modified sites with a known effect (6):
- K103 ubiquitylation: SYSRLEDkNPAGGAA | function: protein degradation | PMID 36261549
- S173 phosphorylation: QIKIYIDsPTNTSIS | function: enzymatic activity, induced | PMID 22074919
- S208 phosphorylation: GSIKRTAsVEYKGDG | function: protein stabilization | note: phosphorylation of SMPD3 S208 inhibits degradation of  K103-mediated degradation of SMPD3 | PMID 22074919; 36261549
- S289 phosphorylation: QRDGDSGsLGSPSAS | function: protein stabilization; enzymatic activity, induced | PMID 22074919
- S292 phosphorylation: GDSGSLGsPSASRES | function: protein stabilization; enzymatic activity, induced | PMID 22074919
- S299 phosphorylation: SPSASREsLVKARAG | function: protein stabilization; enzymatic activity, induced | PMID 22074919
